# Maintenance of mitochondrial morphology protein 1 (MMM1, YLL006W, UniProt P41800); also called Mitochondrial outer membrane protein MMM1, Yeast mitochondrial escape protein 6

Organism: Saccharomyces cerevisiae S288C
General function: protein import into mitochondrial outer membrane
Specific function: Component of the ERMES/MDM complex, which serves as a molecular tether to connect the endoplasmic reticulum and mitochondria. Components of this complex are involved in the control of mitochondrial shape and protein biogenesis and may function in phospholipid exchange. The MDM12-MMM1 subcomplex functions in the major beta-barrel assembly pathway that is responsible for biogenesis of all outer membrane beta-barrel proteins, and acts in a late step after the SAM complex. The MDM10-MDM12-MMM1 subcomplex further acts in the TOM40-specific pathway after the action of the MDM12-MMM1 complex. Essential for establishing and maintaining the structure of mitochondria and maintenance of mtDNA nucleoids.

## Pathways
Cardiolipin Biosynthesis (PW002431); Cardiolipin Biosynthesis CL(10:0/10:0/10:0/28:0) (PW003484); Cardiolipin Biosynthesis CL(10:0/10:0/10:0/30:0) (PW003501); Cardiolipin Biosynthesis CL(10:0/10:0/12:0/26:0) (PW003502); Cardiolipin Biosynthesis CL(10:0/10:0/12:0/28:0) (PW003503)

## Gene Ontology
Function: mitochondrial genome maintenance; mitochondrial outer membrane translocase complex assembly; mitochondrion-ER tethering; phospholipid transport; protein import into mitochondrial outer membrane; mitochondrial outer membrane; integral component of endoplasmic reticulum membrane; lipid binding; mitochondrion organization; ERMES complex